Pathway: L-proline biosynthesis
Organism: Bartonella tribocorum (strain DSM 28219 / CCUG 45778 / CIP 105476 / IBS 506)

Class: Amino-acid biosynthesis

Sub-pathway: L-glutamate 5-semialdehyde from L-glutamate
Step 2 of 2: Gamma-glutamyl phosphate reductase, gene proA (BT_0174), UniProt A9IMB2, EC 1.2.1.41
  L-glutamate 5-semialdehyde + phosphate + NADP(+) = L-glutamyl 5-phosphate + NADPH + H(+) [RHEA:19541]
  Location: Cytoplasm
  Function: Catalyzes the NADPH-dependent reduction of L-glutamate 5-phosphate into L-glutamate 5-semialdehyde and phosphate. The product spontaneously undergoes cyclization to form 1-pyrroline-5-carboxylate.
  Evidence for the pathway: by sequence model
